GLRX3: pathway-derived functional interactions
Reactome functional interaction network. Organism: Homo sapiens.

GLRX3 inhibits (-) [inhibition] ACO1, IREB2.